Complex: HCN1-HCN3 complex
Species: Homo sapiens
Database: CORUM
Description: Hyperpolarization-activated cyclic nucleotide-gated (HCN) channels underlie the control of rhythmic activity in cardiac and neuronal pacemaker cells. In HCN, the polarity of voltage dependence is uniquely reversed. Intracellular cyclic adenosine monophosphate (cAMP) levels tune the voltage response, enabling sympathetic nerve stimulation to increase the heart rate. HCN channels contain a K+ channel selectivity filter-forming sequence from which the amino acids create a unique structure that explains Na+ and K+ permeability (PMID: 12928435). HCN channel subunits assemble to a variety of different heteromers. Only one pair of channel subunits, HCN2 and HCN3, makes an exception and does not form a functional heteromer. Although HCN2 and HCN3 subunits could be easily detected in the plasma membrane, there was no obvious colocalization of the two proteins. In accordance with this finding HCN2 and HCN3 are not coimmunoprecipitated by specific antibodies. Interestingly, cells coexpressing HCN2 and HCN3 exhibited a significantly reduced current density compared with cells expressing HCN2 alone. One explanation for this result is that in the presence of HCN3 less functional HCN2 channel protein is inserted into the plasma membrane. Homomeric HCN3 channels can probably not compensate for the resulting reduction in current amplitude because for unknown reasons HCN3 produces notoriously small currents.
Functions: voltage-gated sodium channel activity; voltage-gated potassium channel activity
Cell line: HEK293 cells
Purification: coimmunoprecipitation
Reference: PMID 12928435

Subunits (2):
- HCN3 (hyperpolarization activated cyclic nucleotide gated potassium channel 3): Potassium/sodium hyperpolarization-activated cyclic nucleotide-gated channel 3
- HCN1 (hyperpolarization activated cyclic nucleotide gated potassium channel 1): Potassium/sodium hyperpolarization-activated cyclic nucleotide-gated channel 1
